GntR regulon
Pseudoalteromonas haloplanktis TAC125, RegPrecise 3

Biological process: Gluconate utilization
Effector: Gluconate
Regulator family: LacI
Regulator locus tag: PSHAb0478
Regulog: GntR - Alteromonadales
Regulator type: Transcription factor
Regulation mode: repressor
Size: 3 genes in 3 operons
Method: comparative genomics reconstruction; positions are relative to the first gene's start codon

Regulated operons:
- gntR. Site: TTATGTTACGTGTAACATAA at -97 (score 6.5). Genes: gntR (PSHAb0478): Gluconate utilization transcriptional regulator GntR, LacI family.
- gntU. Sites: TTAAGTTACTGGTAACATGT at -97 (score 6.3); ACATGTTACGCGTAACTTAA at -83 (score 6.6). Genes: gntU (PSHAb0479): Low-affinity gluconate transporter.
- gntK. Sites: TTAAGTTACGCGTAACATGT at -90 (score 6.6); ACATGTTACCAGTAACTTAA at -76 (score 6.3). Genes: gntK (PSHAb0480): Thermoresistant gluconokinase (EC 2.7.1.12).
